Pathway figure: Metabolic and transcriptomic changes within the Entner-Doudoroff pathway and the gluconeogenesis during growth of S
Paper: Utilization of Phenol as Carbon Source by the Thermoacidophilic Archaeon Saccharolobus solfataricus P2 Is Limited by Oxygen Supply and the Cellular Stress Response. Jacqueline Wolf, et al. Front Microbiol. 2020;11:587032. PMC7820114, F2

Caption: Metabolic and transcriptomic changes within the Entner-Doudoroff pathway and the gluconeogenesis during growth of S. solfataricus P2 on phenol Relative metabolite concentrations (squares) were expressed as fold-changes compared to the reference D-glucose. Transcript abundance (solid circles) and flux distributions (dashed circles) were expressed as Log2 fold-changes compared to the reference D-glucose. Asterisks: Data are only available under glucose conditions. Hash: Data are only available under phenol conditions. Dotted arrows indicate multiple enzymatic reactions. KDG, 2-keto-3-deoxygluconate. This pathway is available at MetaboMAPS (accession: P101).
